Organism: Mycobacterium marinum M
Source: RegPrecise 3
Regulator type: RNA regulatory element
Size: 1 genes in 1 operons
Method: comparative genomics reconstruction; positions are relative to the first gene's start codon

Regulated operons:
Operon ileS
  Element: CAACAGCGTTGATCC... at -197 (score 47.3)
  ileS (MMAR_2356): Isoleucyl-tRNA synthetase (EC 6.1.1.5)

Regulon: T-box(Ile) regulon
Biological process: Amino acid metabolism
Effector: Ile-tRNA
Regulator family: RF00230
Regulog: T-box(Ile) - Mycobacteriaceae
